# Aflatoxin B1-endo-8,9-epoxide
KEGG compound C19595

## Properties
  Formula: C17H12O7
  Exact mass: 328.0583
  Mol weight: 328.27

## Reactions
  Aflatoxin B1 + Oxygen + NADPH + H+ <=> Aflatoxin B1-endo-8,9-epoxide + H2O + NADP+ (R09407, EC 1.14.14.1)

## Pathways
  Metabolism of xenobiotics by cytochrome P450 (map00980)

## Classification
  Lipids > PK  Polyketides > PK10 Aflatoxins and related substances

## Cross-references
  CAS: 141899-13-0
  PubChem: 124490266
  ChEBI: 78586 82585
